Curated chemical-gene interactions, Comparative Toxicogenomics Database
Organism: Rattus norvegicus

The compound results in increased expression of mRNA:
- Cd36, Ghsr, Nos3 (PMID 19931584)

Compound: hexarelin (MeSH C086184)
